An enzyme

## Reactions in KEGG
alpha-D-Galactosyl-(1->4)-beta-D-galactosyl-(1->4)-beta-D-glucosyl-(1<->1)-ceramide + H2O <=> D-Galactose + Lactosylceramide (R03618)
H2O + Globotriaosylceramide <=> D-Galactose + Lactosylceramide (R05961)

The enzyme described above: Deleted entry
EC 3.2.1.47
Class: Hydrolases > Glycosylases > Glycosidases, i.e. enzymes that hydrolyse O- and S-glycosyl compounds

## Comment
Deleted entry: galactosylgalactosylglucosylceramidase. Now known to be catalyzed by EC 3.2.1.22, alpha-galactosidase.

## History
EC 3.2.1.47 created 1972, modified 2011, deleted 2021
